succinate--hydroxymethylglutarate CoA-transferase
Rhea reaction RHEA:12284

Enzyme classification: EC 2.8.3.13, succinate--hydroxymethylglutarate CoA-transferase
Equation: 3-hydroxy-3-methylglutarate + succinyl-CoA = (3S)-3-hydroxy-3-methylglutaryl-CoA + succinate
Left side:
- 3-hydroxy-3-methylglutarate [3-hydroxy-3-methylglutarate(2−)]: CHEBI:17325; formula C6H8O5, charge -2; SMILES CC(O)(CC(=O)[O-])CC(=O)[O-]
- succinyl-CoA [succinyl-CoA(5−)]: CHEBI:57292; formula C25H35N7O19P3S, charge -5; SMILES CC(C)(COP(=O)([O-])OP(=O)([O-])OC[C@H]1O[C@@H](n2cnc3c(N)ncnc32)[C@H](O)[C@@H]1OP(=O)([O-])[O-])[C@@H](O)C(=O)NCCC(=O)NCCSC(=O)CCC(=O)[O-]
Right side:
- (3S)-3-hydroxy-3-methylglutaryl-CoA [(3S)-3-hydroxy-3-methylglutaryl-CoA(5−)]: CHEBI:43074; formula C27H39N7O20P3S, charge -5; SMILES CC(C)(COP(=O)([O-])OP(=O)([O-])OC[C@H]1O[C@@H](n2cnc3c(N)ncnc32)[C@H](O)[C@@H]1OP(=O)([O-])[O-])[C@@H](O)C(=O)NCCC(=O)NCCSC(=O)C[C@@](C)(O)CC(=O)[O-]
- succinate [succinate(2−)]: CHEBI:30031; formula C4H4O4, charge -2; SMILES O=C([O-])CCC(=O)[O-]
Reaction SMILES (left to right): CC(O)(CC(=O)[O-])CC(=O)[O-].CC(C)(COP(=O)([O-])OP(=O)([O-])OC[C@H]1O[C@@H](N2C=NC3=C2N=CN=C3N)[C@H](O)[C@@H]1OP(=O)([O-])[O-])[C@@H](O)C(=O)NCCC(=O)NCCSC(=O)CCC(=O)[O-]>>CC(C)(COP(=O)([O-])OP(=O)([O-])OC[C@H]1O[C@@H](N2C=NC3=C2N=CN=C3N)[C@H](O)[C@@H]1OP(=O)([O-])[O-])[C@@H](O)C(=O)NCCC(=O)NCCSC(=O)C[C@@](C)(O)CC(=O)[O-].O=C([O-])CCC(=O)[O-]
Status: approved, chemically balanced.
Gene Ontology function: GO:0047369 succinate-hydroxymethylglutarate CoA-transferase activity
Cross-references: MetaCyc 2.8.3.13-RXN; KEGG R02084

Enzymes curated in Swiss-Prot (3 proteins, 3 organisms):
- Homo sapiens (Human): SUGCT, Succinyl-CoA:glutarate CoA-transferase (Q9HAC7; physiological direction left-to-right and right-to-left; curator inference; PMID:23893049)
- Mus musculus (Mouse): Sugct, Succinyl-CoA:glutarate CoA-transferase (Q7TNE1; physiological direction left-to-right and right-to-left; by similarity)
- Rattus norvegicus (Rat): Sugct, Succinyl-CoA:glutarate CoA-transferase (Q68FU4; physiological direction left-to-right and right-to-left; by similarity)

Literature: PMID:23893049, PMID:6946836
